Alpha-ribazole biosynthesis in Cereibacter sphaeroides (strain KD131 / KCTC 12085) (Rhodobacter sphaeroides)

Class: Nucleoside biosynthesis

Sub-pathway: alpha-ribazole from 5,6-dimethylbenzimidazole
Step 1 of 2: Nicotinate-nucleotide--dimethylbenzimidazole phosphoribosyltransferase, gene cobT (RSKD131_0742), UniProt B9KQ95, EC 2.4.2.21
  5,6-dimethylbenzimidazole + nicotinate beta-D-ribonucleotide = alpha-ribazole 5'-phosphate + nicotinate + H(+) [RHEA:11196]
  Evidence for the pathway: by sequence model
